Candidate Homo sapiens genes, from OCR of the figure and alias matching: MUC13, TRADD, TRAF6, ATM, PARP1
Candidate Mus musculus genes, from OCR of the figure and alias matching: Muc13, Tradd, Traf6, Atm, Parp1

Caption: Proposed mechanistic scheme of MUC13 regulating NF-κB activation, related to , , and . (a) Role of MUC13 in the membrane-associated TNFR complex. Connection between the proteins shows their ability to bind directly. Given that human colorectal cancers and some colorectal cancer cell lines aberrantly overexpress MUC13 while exhibiting low expression of TNFR1 ( and ), we propose that binding of MUC13 to TNFR1 increases clustering of the TNFR1 signaling complex, thereby amplifying the efficiency of TNF-induced signaling. In this context, MUC13 is a key to the appropriate organization at the cell membrane of the complex that forms around TNFR1. Following TNF stimulation, TNFR1 engages receptor adaptor proteins (TRADD, TRAFs and RIPK1), and MUC13 then facilitates the recruitment of the ubiquitin ligase cIAP1 to the TNF-receptor signaling complex, resulting in K63-linked ubiquitination of RIPK1. Polyubiquitylated RIPK1 provides docking sites to recruit NEMO that precedes TAK1-IKK-IκB phosphorylation and NF-κB activation. (b) Role for MUC13 in regulating NF-κB activation in response to genotoxins. DNA-damaging agents induce MUC13 cytoplasmic and nuclear translocation and/or retention (), allowing MUC13 to accumulate in the cytosol or nucleus where MUC13 promotes the phosphorylation of ATM (). In addition, MUC13 induces the SUMOylation of NEMO by increasing the expression of PARP1, which in turn acts as a DNA damage sensor and catalyses the formation of polyADP-ribose on target substrates, including on PARP1 itself. Auto-modified PARP1 promotes NEMO SUMOylation in the nucleus by assembling a signaling complex. Given that MUC13 interacts with cIAP1, MUC13 may recruit cIAP1 or other E3 ligases to NEMO, leading to its enhanced ubiquitination. As a consequence, ubiquitination of NEMO and activation of ATM ultimately lead to activation of IKKs and NF-κB to promote cell survival after DNA damage.
Paper: MUC13 protects colorectal cancer cells from death by activating the NF-κB pathway and is a potential therapeutic target. Y H Sheng, et al. Oncogene. 2017 Feb 2;36(5):700-713. PMC5541270, F8
Pathway figure: Proposed mechanistic scheme of MUC13 regulating NFKB activation, related to , ,  and
